# Nav1.1 voltage-gated sodium channel complex, SCN1B-SCN2B variant
Organism: Homo sapiens
Complex Portal accession: CPX-8639
Assembly: Heterotrimer

Voltage-gated sodium (Nav) channel required for the initiation and transmission of electrical impulses and carries Na+ inward across an excitable membrane. SNCA1 channels are found primarily in the central nervous system.

Properties: The heterotrimeric channel consists of a single pore-forming alpha subunit, a non-covalently linked beta1 or beta3 subunit, and a covalently disulfide-linked beta2 or beta4 subunit. The alpha-subunit has 24 transmembrane segments organized into four domains, each of which contains 6 segments (S1-S6). The first four segments (S1-S4) of each domain form the voltage-sensor domain, and S5, S6 and the pore-loop between them form the central pore through which Na+ ions travel down their electrochemical gradient..The intracellular ends of the four pore-lining S6 helices form an activation gate at the intracellular surface of the membrane whilst the loop connecting domains III and IV forms an inactivation gate.

Gene Ontology: voltage-gated sodium channel complex (GO:0001518); voltage-gated sodium channel activity (GO:0005248); membrane depolarization during action potential (GO:0086010)

Components:
- SCN2B (Sodium channel regulatory subunit beta-2, UniProt O60939), 1 copy
- SCN1A (Sodium channel protein type 1 subunit alpha, UniProt P35498), 1 copy
- SCN1B (Sodium channel regulatory subunit beta-1, UniProt Q07699), 1 copy

Disease: A severe form of epileptic encephalopathy characterized by generalized tonic, clonic, and tonic-clonic seizures that are initially induced by fever and begin during the first year of life. Later, patients also manifest other seizure types, including absence, myoclonic, and simple and complex partial seizures. Psychomotor development delay is observed around the second year of life. Some patients manifest a borderline disease phenotype and do not necessarily fulfill all diagnostic criteria for core DRVT. DRVT is considered to be the most severe phenotype within the spectrum of generalized epilepsies with febrile seizures-plus [MONDO:0100135].; An adolescence-adult electroclinical syndrome starting in adolescence exhibiting generalized tonic-clonic seizures as the only seizure type [EFO:0007262]; Any familial or sporadic hemiplegic migraine in which the cause of the disease is a mutation in the SCN1A gene [MONDO:0012320].; Seizures associated with febrile episodes in childhood without any evidence of intracranial infection or defined pathologic or traumatic cause. It is a common condition, affecting 2-5% of children aged 3 months to 5 years. The majority are simple febrile seizures (generally defined as generalized onset, single seizures with a duration of less than 30 minutes). Complex febrile seizures are characterized by focal onset, duration greater than 30 minutes, and/or more than one seizure in a 24 hour period. The likelihood of developing epilepsy following simple febrile seizures is low. Complex febrile seizures are associated with a moderately increased incidence of epilepsy [MONDO:0800329].; A complex neurodevelopmental disorder characterized by a range of developmental delays and epileptic encephalopathy phenotypes. Seizure onset is variable and intellectual disability is variable in presence and severity [MONDO:0100062].
Rhea reactions: RHEA:34963
Reactome: R-HSA-443632
Evidence: biological system reconstruction evidence based on paralogy evidence used in manual assertion (ECO:0005546)
References: PMID 22473783, PMID 22992729